Curated chemical-gene interactions, Comparative Toxicogenomics Database (part 3 of 6)
Organism: Ovis aries

- [[Biotin co-treated with Pantothenic Acid co-treated with INS protein co-treated with Dexamethasone co-treated with 1-Methyl-3-isobutylxanthine co-treated with the compound] results in increased susceptibility to bisphenol A] which results in decreased expression of GAN mRNA (PMID 35504463)
- [[Biotin co-treated with Pantothenic Acid co-treated with INS protein co-treated with Dexamethasone co-treated with 1-Methyl-3-isobutylxanthine co-treated with the compound] results in increased susceptibility to bisphenol A] which results in decreased expression of GAPDHS mRNA (PMID 35504463)
- [[Biotin co-treated with Pantothenic Acid co-treated with INS protein co-treated with Dexamethasone co-treated with 1-Methyl-3-isobutylxanthine co-treated with the compound] results in increased susceptibility to bisphenol A] which results in decreased expression of GDF15 mRNA (PMID 35504463)
- [[Biotin co-treated with Pantothenic Acid co-treated with INS protein co-treated with Dexamethasone co-treated with 1-Methyl-3-isobutylxanthine co-treated with the compound] results in increased susceptibility to bisphenol A] which results in decreased expression of GFOD1 mRNA (PMID 35504463)
- [[Biotin co-treated with Pantothenic Acid co-treated with INS protein co-treated with Dexamethasone co-treated with 1-Methyl-3-isobutylxanthine co-treated with the compound] results in increased susceptibility to bisphenol A] which results in increased expression of GJA4 mRNA (PMID 35504463)
- [[Biotin co-treated with Pantothenic Acid co-treated with INS protein co-treated with Dexamethasone co-treated with 1-Methyl-3-isobutylxanthine co-treated with the compound] results in increased susceptibility to bisphenol A] which results in decreased expression of GJA5 mRNA (PMID 35504463)
- [[Biotin co-treated with Pantothenic Acid co-treated with INS protein co-treated with Dexamethasone co-treated with 1-Methyl-3-isobutylxanthine co-treated with the compound] results in increased susceptibility to bisphenol A] which results in decreased expression of GNAT2 mRNA (PMID 35504463)
- [[Biotin co-treated with Pantothenic Acid co-treated with INS protein co-treated with Dexamethasone co-treated with 1-Methyl-3-isobutylxanthine co-treated with the compound] results in increased susceptibility to bisphenol A] which results in increased expression of GPAM mRNA (PMID 35504463)
- [[Biotin co-treated with Pantothenic Acid co-treated with INS protein co-treated with Dexamethasone co-treated with 1-Methyl-3-isobutylxanthine co-treated with the compound] results in increased susceptibility to bisphenol A] which results in decreased expression of GPATCH2L mRNA (PMID 35504463)
- [[Biotin co-treated with Pantothenic Acid co-treated with INS protein co-treated with Dexamethasone co-treated with 1-Methyl-3-isobutylxanthine co-treated with the compound] results in increased susceptibility to bisphenol A] which results in increased expression of GPD1 mRNA (PMID 35504463)
- [[Biotin co-treated with Pantothenic Acid co-treated with INS protein co-treated with Dexamethasone co-treated with 1-Methyl-3-isobutylxanthine co-treated with the compound] results in increased susceptibility to bisphenol A] which results in decreased expression of GPM6A mRNA (PMID 35504463)
- [[Biotin co-treated with Pantothenic Acid co-treated with INS protein co-treated with Dexamethasone co-treated with 1-Methyl-3-isobutylxanthine co-treated with the compound] results in increased susceptibility to bisphenol A] which results in decreased expression of GPR137B mRNA (PMID 35504463)
- [[Biotin co-treated with Pantothenic Acid co-treated with INS protein co-treated with Dexamethasone co-treated with 1-Methyl-3-isobutylxanthine co-treated with the compound] results in increased susceptibility to bisphenol A] which results in decreased expression of GPRC5B mRNA (PMID 35504463)
- [[Biotin co-treated with Pantothenic Acid co-treated with INS protein co-treated with Dexamethasone co-treated with 1-Methyl-3-isobutylxanthine co-treated with the compound] results in increased susceptibility to bisphenol A] which results in decreased expression of GPSM1 mRNA (PMID 35504463)
- [[Biotin co-treated with Pantothenic Acid co-treated with INS protein co-treated with Dexamethasone co-treated with 1-Methyl-3-isobutylxanthine co-treated with the compound] results in increased susceptibility to bisphenol A] which results in decreased expression of GSDME mRNA (PMID 35504463)
- [[Biotin co-treated with Pantothenic Acid co-treated with INS protein co-treated with Dexamethasone co-treated with 1-Methyl-3-isobutylxanthine co-treated with the compound] results in increased susceptibility to bisphenol A] which results in decreased expression of GTF2E1 mRNA (PMID 35504463)
- [[Biotin co-treated with Pantothenic Acid co-treated with INS protein co-treated with Dexamethasone co-treated with 1-Methyl-3-isobutylxanthine co-treated with the compound] results in increased susceptibility to bisphenol A] which results in decreased expression of GTF3C4 mRNA (PMID 35504463)
- [[Biotin co-treated with Pantothenic Acid co-treated with INS protein co-treated with Dexamethasone co-treated with 1-Methyl-3-isobutylxanthine co-treated with the compound] results in increased susceptibility to bisphenol A] which results in decreased expression of GUCY1B3 mRNA (PMID 35504463)
- [[Biotin co-treated with Pantothenic Acid co-treated with INS protein co-treated with Dexamethasone co-treated with 1-Methyl-3-isobutylxanthine co-treated with the compound] results in increased susceptibility to bisphenol A] which results in decreased expression of H6PD mRNA (PMID 35504463)
- [[Biotin co-treated with Pantothenic Acid co-treated with INS protein co-treated with Dexamethasone co-treated with 1-Methyl-3-isobutylxanthine co-treated with the compound] results in increased susceptibility to bisphenol A] which results in decreased expression of HBEGF mRNA (PMID 35504463)
- [[Biotin co-treated with Pantothenic Acid co-treated with INS protein co-treated with Dexamethasone co-treated with 1-Methyl-3-isobutylxanthine co-treated with the compound] results in increased susceptibility to bisphenol A] which results in decreased expression of HCN2 mRNA (PMID 35504463)
- [[Biotin co-treated with Pantothenic Acid co-treated with INS protein co-treated with Dexamethasone co-treated with 1-Methyl-3-isobutylxanthine co-treated with the compound] results in increased susceptibility to bisphenol A] which results in decreased expression of HEG1 mRNA (PMID 35504463)
- [[Biotin co-treated with Pantothenic Acid co-treated with INS protein co-treated with Dexamethasone co-treated with 1-Methyl-3-isobutylxanthine co-treated with the compound] results in increased susceptibility to bisphenol A] which results in decreased expression of HELZ mRNA (PMID 35504463)
- [[Biotin co-treated with Pantothenic Acid co-treated with INS protein co-treated with Dexamethasone co-treated with 1-Methyl-3-isobutylxanthine co-treated with the compound] results in increased susceptibility to bisphenol A] which results in increased expression of HIF3A mRNA (PMID 35504463)
- [[Biotin co-treated with Pantothenic Acid co-treated with INS protein co-treated with Dexamethasone co-treated with 1-Methyl-3-isobutylxanthine co-treated with the compound] results in increased susceptibility to bisphenol A] which results in decreased expression of HIPK2 mRNA (PMID 35504463)
- [[Biotin co-treated with Pantothenic Acid co-treated with INS protein co-treated with Dexamethasone co-treated with 1-Methyl-3-isobutylxanthine co-treated with the compound] results in increased susceptibility to bisphenol A] which results in decreased expression of HMBOX1 mRNA (PMID 35504463)
- [[Biotin co-treated with Pantothenic Acid co-treated with INS protein co-treated with Dexamethasone co-treated with 1-Methyl-3-isobutylxanthine co-treated with the compound] results in increased susceptibility to bisphenol A] which results in decreased expression of HMCN1 mRNA (PMID 35504463)
- [[Biotin co-treated with Pantothenic Acid co-treated with INS protein co-treated with Dexamethasone co-treated with 1-Methyl-3-isobutylxanthine co-treated with the compound] results in increased susceptibility to bisphenol A] which results in decreased expression of HNF4G mRNA (PMID 35504463)
- [[Biotin co-treated with Pantothenic Acid co-treated with INS protein co-treated with Dexamethasone co-treated with 1-Methyl-3-isobutylxanthine co-treated with the compound] results in increased susceptibility to bisphenol A] which results in decreased expression of HOOK3 mRNA (PMID 35504463)
- [[Biotin co-treated with Pantothenic Acid co-treated with INS protein co-treated with Dexamethasone co-treated with 1-Methyl-3-isobutylxanthine co-treated with the compound] results in increased susceptibility to bisphenol A] which results in increased expression of HSD11B2 mRNA (PMID 35504463)
- [[Biotin co-treated with Pantothenic Acid co-treated with INS protein co-treated with Dexamethasone co-treated with 1-Methyl-3-isobutylxanthine co-treated with the compound] results in increased susceptibility to bisphenol A] which results in decreased expression of HSPG2 mRNA (PMID 35504463)
- [[Biotin co-treated with Pantothenic Acid co-treated with INS protein co-treated with Dexamethasone co-treated with 1-Methyl-3-isobutylxanthine co-treated with the compound] results in increased susceptibility to bisphenol A] which results in decreased expression of HYCC2 mRNA (PMID 35504463)
- [[Biotin co-treated with Pantothenic Acid co-treated with INS protein co-treated with Dexamethasone co-treated with 1-Methyl-3-isobutylxanthine co-treated with the compound] results in increased susceptibility to bisphenol A] which results in decreased expression of IDH1 mRNA (PMID 35504463)
- [[Biotin co-treated with Pantothenic Acid co-treated with INS protein co-treated with Dexamethasone co-treated with 1-Methyl-3-isobutylxanthine co-treated with the compound] results in increased susceptibility to bisphenol A] which results in decreased expression of IER3 mRNA (PMID 35504463)
- [[Biotin co-treated with Pantothenic Acid co-treated with INS protein co-treated with Dexamethasone co-treated with 1-Methyl-3-isobutylxanthine co-treated with the compound] results in increased susceptibility to bisphenol A] which results in decreased expression of IGDCC4 mRNA (PMID 35504463)
- [[Biotin co-treated with Pantothenic Acid co-treated with INS protein co-treated with Dexamethasone co-treated with 1-Methyl-3-isobutylxanthine co-treated with the compound] results in increased susceptibility to bisphenol A] which results in decreased expression of IGF2R mRNA (PMID 35504463)
- [[Biotin co-treated with Pantothenic Acid co-treated with INS protein co-treated with Dexamethasone co-treated with 1-Methyl-3-isobutylxanthine co-treated with the compound] results in increased susceptibility to bisphenol A] which results in decreased expression of IGFBP6 mRNA (PMID 35504463)
- [[Biotin co-treated with Pantothenic Acid co-treated with INS protein co-treated with Dexamethasone co-treated with 1-Methyl-3-isobutylxanthine co-treated with the compound] results in increased susceptibility to bisphenol A] which results in decreased expression of IGSF10 mRNA (PMID 35504463)
- [[Biotin co-treated with Pantothenic Acid co-treated with INS protein co-treated with Dexamethasone co-treated with 1-Methyl-3-isobutylxanthine co-treated with the compound] results in increased susceptibility to bisphenol A] which results in decreased expression of IGSF9B mRNA (PMID 35504463)
- [[Biotin co-treated with Pantothenic Acid co-treated with INS protein co-treated with Dexamethasone co-treated with 1-Methyl-3-isobutylxanthine co-treated with the compound] results in increased susceptibility to bisphenol A] which results in decreased expression of IL6 mRNA (PMID 35504463)
- [Biotin co-treated with Pantothenic Acid co-treated with INS protein co-treated with Dexamethasone co-treated with 1-Methyl-3-isobutylxanthine co-treated with the compound] results in increased susceptibility to bisphenol A (PMID 35504463)
- [[Biotin co-treated with Pantothenic Acid co-treated with INS protein co-treated with Dexamethasone co-treated with 1-Methyl-3-isobutylxanthine co-treated with the compound] results in increased susceptibility to bisphenol A] which results in decreased expression of IQGAP2 mRNA (PMID 35504463)
- [[Biotin co-treated with Pantothenic Acid co-treated with INS protein co-treated with Dexamethasone co-treated with 1-Methyl-3-isobutylxanthine co-treated with the compound] results in increased susceptibility to bisphenol A] which results in decreased expression of ITGA11 mRNA (PMID 35504463)
- [[Biotin co-treated with Pantothenic Acid co-treated with INS protein co-treated with Dexamethasone co-treated with 1-Methyl-3-isobutylxanthine co-treated with the compound] results in increased susceptibility to bisphenol A] which results in decreased expression of ITGA1 mRNA (PMID 35504463)
- [[Biotin co-treated with Pantothenic Acid co-treated with INS protein co-treated with Dexamethasone co-treated with 1-Methyl-3-isobutylxanthine co-treated with the compound] results in increased susceptibility to bisphenol A] which results in decreased expression of ITGA2 mRNA (PMID 35504463)
- [[Biotin co-treated with Pantothenic Acid co-treated with INS protein co-treated with Dexamethasone co-treated with 1-Methyl-3-isobutylxanthine co-treated with the compound] results in increased susceptibility to bisphenol A] which results in decreased expression of ITGA7 mRNA (PMID 35504463)
- [[Biotin co-treated with Pantothenic Acid co-treated with INS protein co-treated with Dexamethasone co-treated with 1-Methyl-3-isobutylxanthine co-treated with the compound] results in increased susceptibility to bisphenol A] which results in decreased expression of ITGA8 mRNA (PMID 35504463)
- [[Biotin co-treated with Pantothenic Acid co-treated with INS protein co-treated with Dexamethasone co-treated with 1-Methyl-3-isobutylxanthine co-treated with the compound] results in increased susceptibility to bisphenol A] which results in decreased expression of ITGA9 mRNA (PMID 35504463)
- [[Biotin co-treated with Pantothenic Acid co-treated with INS protein co-treated with Dexamethasone co-treated with 1-Methyl-3-isobutylxanthine co-treated with the compound] results in increased susceptibility to bisphenol A] which results in decreased expression of ITGB8 mRNA (PMID 35504463)
- [[Biotin co-treated with Pantothenic Acid co-treated with INS protein co-treated with Dexamethasone co-treated with 1-Methyl-3-isobutylxanthine co-treated with the compound] results in increased susceptibility to bisphenol A] which results in decreased expression of JADE1 mRNA (PMID 35504463)
- [[Biotin co-treated with Pantothenic Acid co-treated with INS protein co-treated with Dexamethasone co-treated with 1-Methyl-3-isobutylxanthine co-treated with the compound] results in increased susceptibility to bisphenol A] which results in decreased expression of JAG1 mRNA (PMID 35504463)
- [[Biotin co-treated with Pantothenic Acid co-treated with INS protein co-treated with Dexamethasone co-treated with 1-Methyl-3-isobutylxanthine co-treated with the compound] results in increased susceptibility to bisphenol A] which results in decreased expression of JUNB mRNA (PMID 35504463)
- [[Biotin co-treated with Pantothenic Acid co-treated with INS protein co-treated with Dexamethasone co-treated with 1-Methyl-3-isobutylxanthine co-treated with the compound] results in increased susceptibility to bisphenol A] which results in decreased expression of KATNAL1 mRNA (PMID 35504463)
- [[Biotin co-treated with Pantothenic Acid co-treated with INS protein co-treated with Dexamethasone co-treated with 1-Methyl-3-isobutylxanthine co-treated with the compound] results in increased susceptibility to bisphenol A] which results in decreased expression of KCP mRNA (PMID 35504463)
- [[Biotin co-treated with Pantothenic Acid co-treated with INS protein co-treated with Dexamethasone co-treated with 1-Methyl-3-isobutylxanthine co-treated with the compound] results in increased susceptibility to bisphenol A] which results in decreased expression of KIAA1958 mRNA (PMID 35504463)
- [[Biotin co-treated with Pantothenic Acid co-treated with INS protein co-treated with Dexamethasone co-treated with 1-Methyl-3-isobutylxanthine co-treated with the compound] results in increased susceptibility to bisphenol A] which results in decreased expression of KIF21B mRNA (PMID 35504463)
- [[Biotin co-treated with Pantothenic Acid co-treated with INS protein co-treated with Dexamethasone co-treated with 1-Methyl-3-isobutylxanthine co-treated with the compound] results in increased susceptibility to bisphenol A] which results in decreased expression of KIF3A mRNA (PMID 35504463)
- [[Biotin co-treated with Pantothenic Acid co-treated with INS protein co-treated with Dexamethasone co-treated with 1-Methyl-3-isobutylxanthine co-treated with the compound] results in increased susceptibility to bisphenol A] which results in decreased expression of KLF12 mRNA (PMID 35504463)
- [[Biotin co-treated with Pantothenic Acid co-treated with INS protein co-treated with Dexamethasone co-treated with 1-Methyl-3-isobutylxanthine co-treated with the compound] results in increased susceptibility to bisphenol A] which results in decreased expression of KLHL18 mRNA (PMID 35504463)
- [[Biotin co-treated with Pantothenic Acid co-treated with INS protein co-treated with Dexamethasone co-treated with 1-Methyl-3-isobutylxanthine co-treated with the compound] results in increased susceptibility to bisphenol A] which results in decreased expression of KLHL42 mRNA (PMID 35504463)
- [[Biotin co-treated with Pantothenic Acid co-treated with INS protein co-treated with Dexamethasone co-treated with 1-Methyl-3-isobutylxanthine co-treated with the compound] results in increased susceptibility to bisphenol A] which results in decreased expression of KMT2A mRNA (PMID 35504463)
- [[Biotin co-treated with Pantothenic Acid co-treated with INS protein co-treated with Dexamethasone co-treated with 1-Methyl-3-isobutylxanthine co-treated with the compound] results in increased susceptibility to bisphenol A] which results in decreased expression of KMT2D mRNA (PMID 35504463)
- [[Biotin co-treated with Pantothenic Acid co-treated with INS protein co-treated with Dexamethasone co-treated with 1-Methyl-3-isobutylxanthine co-treated with the compound] results in increased susceptibility to bisphenol A] which results in decreased expression of L1CAM mRNA (PMID 35504463)
- [[Biotin co-treated with Pantothenic Acid co-treated with INS protein co-treated with Dexamethasone co-treated with 1-Methyl-3-isobutylxanthine co-treated with the compound] results in increased susceptibility to bisphenol A] which results in decreased expression of LAMA5 mRNA (PMID 35504463)
- [[Biotin co-treated with Pantothenic Acid co-treated with INS protein co-treated with Dexamethasone co-treated with 1-Methyl-3-isobutylxanthine co-treated with the compound] results in increased susceptibility to bisphenol A] which results in decreased expression of LAMB3 mRNA (PMID 35504463)
- [[Biotin co-treated with Pantothenic Acid co-treated with INS protein co-treated with Dexamethasone co-treated with 1-Methyl-3-isobutylxanthine co-treated with the compound] results in increased susceptibility to bisphenol A] which results in decreased expression of LAYN mRNA (PMID 35504463)
- [[Biotin co-treated with Pantothenic Acid co-treated with INS protein co-treated with Dexamethasone co-treated with 1-Methyl-3-isobutylxanthine co-treated with the compound] results in increased susceptibility to bisphenol A] which results in decreased expression of LBH mRNA (PMID 35504463)
- [[Biotin co-treated with Pantothenic Acid co-treated with INS protein co-treated with Dexamethasone co-treated with 1-Methyl-3-isobutylxanthine co-treated with the compound] results in increased susceptibility to bisphenol A] which results in decreased expression of LCOR mRNA (PMID 35504463)
- [[Biotin co-treated with Pantothenic Acid co-treated with INS protein co-treated with Dexamethasone co-treated with 1-Methyl-3-isobutylxanthine co-treated with the compound] results in increased susceptibility to bisphenol A] which results in decreased expression of LCP1 mRNA (PMID 35504463)
- [[Biotin co-treated with Pantothenic Acid co-treated with INS protein co-treated with Dexamethasone co-treated with 1-Methyl-3-isobutylxanthine co-treated with the compound] results in increased susceptibility to bisphenol A] which results in decreased expression of LCTL mRNA (PMID 35504463)
- [[Biotin co-treated with Pantothenic Acid co-treated with INS protein co-treated with Dexamethasone co-treated with 1-Methyl-3-isobutylxanthine co-treated with the compound] results in increased susceptibility to bisphenol A] which results in decreased expression of LIF mRNA (PMID 35504463)
- [[Biotin co-treated with Pantothenic Acid co-treated with INS protein co-treated with Dexamethasone co-treated with 1-Methyl-3-isobutylxanthine co-treated with the compound] results in increased susceptibility to bisphenol A] which results in decreased expression of LIMCH1 mRNA (PMID 35504463)
- [[Biotin co-treated with Pantothenic Acid co-treated with INS protein co-treated with Dexamethasone co-treated with 1-Methyl-3-isobutylxanthine co-treated with the compound] results in increased susceptibility to bisphenol A] which results in decreased expression of LMBRD2 mRNA (PMID 35504463)
- [[Biotin co-treated with Pantothenic Acid co-treated with INS protein co-treated with Dexamethasone co-treated with 1-Methyl-3-isobutylxanthine co-treated with the compound] results in increased susceptibility to bisphenol A] which results in decreased expression of LMCD1 mRNA (PMID 35504463)
- [[Biotin co-treated with Pantothenic Acid co-treated with INS protein co-treated with Dexamethasone co-treated with 1-Methyl-3-isobutylxanthine co-treated with the compound] results in increased susceptibility to bisphenol A] which results in decreased expression of LMLN mRNA (PMID 35504463)
- [[Biotin co-treated with Pantothenic Acid co-treated with INS protein co-treated with Dexamethasone co-treated with 1-Methyl-3-isobutylxanthine co-treated with the compound] results in increased susceptibility to bisphenol A] which results in decreased expression of LNPEP mRNA (PMID 35504463)
- [[Biotin co-treated with Pantothenic Acid co-treated with INS protein co-treated with Dexamethasone co-treated with 1-Methyl-3-isobutylxanthine co-treated with the compound] results in increased susceptibility to bisphenol A] which results in decreased expression of LPP mRNA (PMID 35504463)
- [[Biotin co-treated with Pantothenic Acid co-treated with INS protein co-treated with Dexamethasone co-treated with 1-Methyl-3-isobutylxanthine co-treated with the compound] results in increased susceptibility to bisphenol A] which results in decreased expression of LRIG2 mRNA (PMID 35504463)
- [[Biotin co-treated with Pantothenic Acid co-treated with INS protein co-treated with Dexamethasone co-treated with 1-Methyl-3-isobutylxanthine co-treated with the compound] results in increased susceptibility to bisphenol A] which results in decreased expression of LRRC1 mRNA (PMID 35504463)
- [[Biotin co-treated with Pantothenic Acid co-treated with INS protein co-treated with Dexamethasone co-treated with 1-Methyl-3-isobutylxanthine co-treated with the compound] results in increased susceptibility to bisphenol A] which results in decreased expression of LRRC4 mRNA (PMID 35504463)
- [[Biotin co-treated with Pantothenic Acid co-treated with INS protein co-treated with Dexamethasone co-treated with 1-Methyl-3-isobutylxanthine co-treated with the compound] results in increased susceptibility to bisphenol A] which results in decreased expression of LTBP4 mRNA (PMID 35504463)
- [[Biotin co-treated with Pantothenic Acid co-treated with INS protein co-treated with Dexamethasone co-treated with 1-Methyl-3-isobutylxanthine co-treated with the compound] results in increased susceptibility to bisphenol A] which results in decreased expression of LYN mRNA (PMID 35504463)
- [[Biotin co-treated with Pantothenic Acid co-treated with INS protein co-treated with Dexamethasone co-treated with 1-Methyl-3-isobutylxanthine co-treated with the compound] results in increased susceptibility to bisphenol A] which results in decreased expression of MAGI1 mRNA (PMID 35504463)
- [[Biotin co-treated with Pantothenic Acid co-treated with INS protein co-treated with Dexamethasone co-treated with 1-Methyl-3-isobutylxanthine co-treated with the compound] results in increased susceptibility to bisphenol A] which results in decreased expression of MAOB mRNA (PMID 35504463)
- [[Biotin co-treated with Pantothenic Acid co-treated with INS protein co-treated with Dexamethasone co-treated with 1-Methyl-3-isobutylxanthine co-treated with the compound] results in increased susceptibility to bisphenol A] which results in decreased expression of MAP1B mRNA (PMID 35504463)
- [[Biotin co-treated with Pantothenic Acid co-treated with INS protein co-treated with Dexamethasone co-treated with 1-Methyl-3-isobutylxanthine co-treated with the compound] results in increased susceptibility to bisphenol A] which results in decreased expression of MAP3K1 mRNA (PMID 35504463)
- [[Biotin co-treated with Pantothenic Acid co-treated with INS protein co-treated with Dexamethasone co-treated with 1-Methyl-3-isobutylxanthine co-treated with the compound] results in increased susceptibility to bisphenol A] which results in decreased expression of MAST4 mRNA (PMID 35504463)
- [[Biotin co-treated with Pantothenic Acid co-treated with INS protein co-treated with Dexamethasone co-treated with 1-Methyl-3-isobutylxanthine co-treated with the compound] results in increased susceptibility to bisphenol A] which results in decreased expression of MATN2 mRNA (PMID 35504463)
- [[Biotin co-treated with Pantothenic Acid co-treated with INS protein co-treated with Dexamethasone co-treated with 1-Methyl-3-isobutylxanthine co-treated with the compound] results in increased susceptibility to bisphenol A] which results in decreased expression of MEF2C mRNA (PMID 35504463)

Compound: Rosiglitazone (MeSH D000077154)
